A biochemical reaction

[Equation]
L-Arginine + Pyruvate <=> 5-Guanidino-2-oxopentanoate + L-Alanine

[Compounds]
Pyruvate (C00022, C3H4O3)
L-Alanine (C00041, C3H7NO2)
L-Arginine (C00062, C6H14N4O2)
5-Guanidino-2-oxopentanoate (C03771, C6H11N3O3)

[Substrate-product pairs]
L-Arginine / 5-Guanidino-2-oxopentanoate (RC00006)
Pyruvate / L-Alanine (RC00008)

[Pathways]
Arginine and proline metabolism (map00330)
Metabolic pathways (map01100)

This reaction is L-arginine:pyruvate aminotransferase.
KEGG reaction R08197

[Enzymes]
arginine---pyruvate transaminase (EC 2.6.1.84)

[Orthologs]
arginine:pyruvate transaminase (aruH, K12252)

[Cross-references]
RHEA: 13836
